EC 1.3.1.78: arogenate dehydrogenase (NADP(+))

Other names: arogenic dehydrogenase; pretyrosine dehydrogenase; TyrAa; TyrAAT1; TyrAAT2
Class: Oxidoreductases (EC 1.-.-.-) > Acting on the CH-CH group of donors (EC 1.3.-.-) > With NAD(+) or NADP(+) as acceptor (EC 1.3.1.-)
Reaction catalysed:
- L-arogenate + NADP(+) = L-tyrosine + CO2 + NADPH
Rhea reactions: L-arogenate + NADP(+) = L-tyrosine + CO2 + NADPH (RHEA:15417)
Comments:
- Arogenate dehydrogenases may utilize NAD(+) (EC 1.3.1.43), NADP(+) (EC 1.3.1.78), or both (EC 1.3.1.79).
- NADP(+)-dependent enzymes usually predominate in higher plants.
- The enzyme from the cyanobacterium Synechocystis sp. PCC 6803 and the TyrAAT1 isoform of the plant Arabidopsis thaliana cannot use prephenate as a substrate, while the Arabidopsis isoform TyrAAT2 can use it very poorly.
Pathways recorded on its proteins:
- Amino-acid biosynthesis; L-tyrosine biosynthesis; L-tyrosine from L-arogenate (NADP(+) route) (2)

Swiss-Prot proteins (2 in 1 organisms):
- Arabidopsis thaliana (Mouse-ear cress): TYRAAT1 (Q944B6), TYRAAT2 (Q9LMR3)
